# Ponalactone A
KEGG compound C09174

Properties:
- Formula: C19H22O6
- Exact mass: 346.1416
- Mol weight: 346.37

Classification:
- Phytochemical compounds > Terpenoids > Diterpenoids (C20) > Others

Cross-references:
- CAS: 33722-77-9
- PubChem: 11366
- KNApSAcK: C00000278
- NIKKAJI: J342.295J
